ATP biosynthesis (MetaCyc pathway; reactions matched in BKMS-react)

1. ATP + H2O = ADP + phosphate
   enzyme:  (EC 3.6.1); nucleoside-triphosphate phosphatase (EC 3.6.1.15) [Homo sapiens SMPDL3A, DDX20, ENTPD4, ENTPD7, NTPCR; Mus musculus Smpdl3a, Ddx20, Entpd4, Entpd7, Ntpcr; Bacillus subtilis subsp. subtilis str. 168 ygaC]; adenosinetriphosphatase (EC 3.6.1.3); apyrase (EC 3.6.1.5) [Homo sapiens ENTPD1, ENTPD2, ENTPD3, ENTPD8; Mus musculus Entpd1, Entpd2, Entpd3, Entpd8; Saccharomyces cerevisiae S288C YND1; Arabidopsis thaliana APY1, APY2, APY3, APY4, APY5, APY6, APY7]; ATP diphosphatase (EC 3.6.1.8) [Escherichia coli K-12 mazG]; adenylylsulfatase (EC 3.6.2.1) [Homo sapiens FHIT; Mus musculus Fhit; Arabidopsis thaliana FHIT, HINT1, HINT3, HINT4]; non-chaperonin molecular chaperone ATPase (EC 3.6.4.10) [Homo sapiens AFG2A, AFG2B, HSPA5, CLPX, HSP90AA1, HSPA8, HSPA9, LONP1; Mus musculus Afg2a, Afg2b, Hspa5, Clpx, Hsp90aa1, Hspa8, Hspa9, Lonp1; Saccharomyces cerevisiae S288C AFG2, KAR2, SSC1, SSQ1, SSB1, SSB2]; DNA helicase (EC 3.6.4.12) [Homo sapiens DHX36, ERCC6L, G3BP1, MCM2, MCM3, MCM4, MCM5, MCM6, MCM7, NAV2, RUVBL1, RUVBL2; Mus musculus Ercc6l, G3bp1, Mcm2, Mcm3, Mcm4, Mcm5, Mcm6, Mcm7, Nav2, Ruvbl1, Ruvbl2; Saccharomyces cerevisiae S288C YKU70, YKU80, MCM2, MCM3, MCM4, MCM5, MCM6, MCM7, RVB1, RVB2, STH1; Arabidopsis thaliana At2g47680, CHR12, CHR23, HVT1, KU70, KU80, MCM2, MCM3, MCM4, MCM5, MCM6, MCM7]; RNA helicase (EC 3.6.4.13) [Homo sapiens AQR, DDX19A, DDX19B, DDX10, DDX17, DDX18, DDX1, DDX20, DDX21, DDX23, DDX24, DDX25; Mus musculus Aqr, Ddx19a, Ddx10, Ddx17, Ddx18, Ddx1, Ddx20, Ddx21, Ddx24, Ddx25, Ddx27, Ddx28; Saccharomyces cerevisiae S288C SLH1, BRR2, DBP10, DBP1, DBP2, DBP3, HCA4, DBP5, DBP6, DBP7, DBP8, DBP9; Escherichia coli K-12 dbpA, deaD, hrpA, hrpB, rhlB, rhlE, srmB; Arabidopsis thaliana At2g47680, At3g62310, At1g27900, At3g26560, MEE29, At4g16680, At4g18465, At4g01020, At5g10370, FAS4, At2g35920, At1g48650; Bacillus subtilis subsp. subtilis str. 168 cshA, cshB, dbpA, yfmL]; vesicle-fusing ATPase (EC 3.6.4.6) [Homo sapiens NSF, VCP, VPS4A, VPS4B; Mus musculus Nsf, Vcp, Vps4a, Vps4b; Saccharomyces cerevisiae S288C CDC48; Arabidopsis thaliana NSF, SKD1]; peroxisome-assembly ATPase (EC 3.6.4.7); kinesin K16 (EC 3.6.4.B1); chaperonin ATPase (protein-folding, protecting from aggregation, protein stabilizing) (EC 3.6.4.B10); chromosome segregation protein SegA (EC 3.6.4.B11); presynaptic-filament-stabilizing ATPase (EC 3.6.4.B4); archaeal flagellar ATPase (EC 3.6.4.B6); RadA recombinase (EC 3.6.4.B7); clamp-loader complex (EC 3.6.4.B8); Rad54 translocase (EC 3.6.4.B9); microtubule-severing ATPase (EC 5.6.1.1) [Homo sapiens KATNAL1, KATNAL2, KATNA1, SPAST; Mus musculus Katnal1, Katnal2, Katna1, Spast; Saccharomyces cerevisiae S288C SAP1, YTA6; Arabidopsis thaliana AAA1]; chaperonin ATPase (EC 5.6.1.7) [Homo sapiens HSPD1; Mus musculus Hspd1; Escherichia coli K-12 groEL; Bacillus subtilis subsp. subtilis str. 168 groEL]; myosin ATPase (EC 5.6.1.8); magnesium chelatase (EC 6.6.1.1) [Arabidopsis thaliana CHLD, CHLH, CHLI1, CHLI2]; P-type H+-exporting transporter (EC 7.1.2.1) [Saccharomyces cerevisiae S288C PMA1, PMA2; Arabidopsis thaliana AHA10, AHA11, AHA1, AHA2, AHA3, AHA4, AHA5, AHA6, AHA7, AHA8, AHA9]; H+-transporting two-sector ATPase (EC 7.1.2.2) [Homo sapiens ATP5F1B, ATP6V1A; Mus musculus Atp5f1b, Atp6v1a; Saccharomyces cerevisiae S288C ATP2, VMA1; Escherichia coli K-12 atpA, atpD, fliI; Arabidopsis thaliana atpA, At5g08670, At5g08690, At5g08680, atpB, VHA-A, YMF19; Bacillus subtilis subsp. subtilis str. 168 atpA, atpD, fliI]; Na+-transporting two-sector ATPase (EC 7.2.2.1); P-type phospholipid transporter (EC 7.6.2.1) [Homo sapiens ABCA1, ABCA3, ABCA4, ABCA7, ABCA12, ATP10A, ATP10B, ATP10D, ATP11A, ATP11B, ATP11C, ATP8A1; Mus musculus Abca1, Abca3, Abca4, Abca12, Atp10a, Atp10b, Atp10d, Atp11a, Atp11b, Atp11c, Atp8a1, Atp8a2; Saccharomyces cerevisiae S288C DRS2, DNF2, DNF1, NEO1, DNF3; Arabidopsis thaliana ALA10, ALA11, ALA12, ALA1, ALA2, ALA3, ALA4, ALA5, ALA6, ALA7, ALA8, ALA9]; ABC-type xenobiotic transporter (EC 7.6.2.2) [Homo sapiens ABCA3, ABCB5, ABCG2, ABCB1, ABCC1, ABCC2, ABCC3, ABCC4, ABCC5, ABCC10, ABCC11, RALBP1; Mus musculus Abca3, Abcb5, Abcg2, Abcb1a, Abcb1b, Abcc1, Abcc2, Abcc3, Abcc4, Abcc5, Abcc10, Ralbp1; Escherichia coli K-12 mdlA, mdlB; Arabidopsis thaliana ABCC10, ABCC11, ABCC12, ABCC13, ABCC14, ABCC15, ABCC1, ABCC2, ABCC3, ABCC4, ABCC5, ABCC6]; tRNAMet cytidine acetyltransferase (EC 2.3.1.193) [Escherichia coli K-12 tmcA]; hexokinase (EC 2.7.1.1) [Homo sapiens HKDC1, HK1, HK2, HK3, GCK; Mus musculus Hkdc1, Hk1, Hk2, Hk3, Gck; Saccharomyces cerevisiae S288C HXK1, HXK2; Arabidopsis thaliana HXK1, HXK2, HXK3, At3g20040, At1g47840, At4g37840]; glucokinase (EC 2.7.1.2) [Saccharomyces cerevisiae S288C EMI2, GLK1; Escherichia coli K-12 glk; Bacillus subtilis subsp. subtilis str. 168 glcK]; mitogen-activated protein kinase (EC 2.7.11.24) [Homo sapiens MAPK1, MAPK3, MAPK4, MAPK6, MAPK7, MAPK8, MAPK9, MAPK10, MAPK11, MAPK12, MAPK13, MAPK14; Mus musculus Mapk1, Mapk3, Mapk4, Mapk6, Mapk7, Mapk8, Mapk9, Mapk10, Mapk11, Mapk12, Mapk13, Mapk14; Saccharomyces cerevisiae S288C FUS3, HOG1, KSS1, SLT2, SMK1; Arabidopsis thaliana MEKK2, MPK10, MPK11, MPK12, MPK13, MPK14, MPK15, MPK16, MPK17, MPK18, MPK19, MPK1]; alkaline phosphatase (EC 3.1.3.1) [Homo sapiens ALPP, ALPI, ALPG, ALPL; Mus musculus Iap, Alpg, Alpl; Saccharomyces cerevisiae S288C PHO8; Escherichia coli K-12 phoA; Bacillus subtilis subsp. subtilis str. 168 phoB, phoA, phoD]; acid phosphatase (EC 3.1.3.2) [Homo sapiens ACP7, ACP5, ACP1, ACP2, ACP3; Mus musculus Acp7, Acp5, Acp1, Acp2, Acp3; Saccharomyces cerevisiae S288C PHO3, PHO5, PHO11, PHO12, DIA3, LTP1; Escherichia coli K-12 aphA; Arabidopsis thaliana PAP10, PAP11, PAP12, PAP13, PAP15, PAP17, PAP18, PAP19, PAP20, PAP21, PAP22, PAP23]; N-acylneuraminate-9-phosphatase (EC 3.1.3.29) [Homo sapiens NANP; Mus musculus Nanp]; 5'-nucleotidase (EC 3.1.3.5) [Homo sapiens NT5C1A, NT5C1B, NT5C3A, NT5C3B, NT5C2, NT5E, ACP3; Mus musculus Nt5c1a, Nt5c1b, Nt5c3a, Nt5c3b, Nt5c2, Nt5e, Acp3; Saccharomyces cerevisiae S288C SMN1; Escherichia coli K-12 nagD, surE, ushA, yjjG, yrfG; Bacillus subtilis subsp. subtilis str. 168 yfkN, suhB, yutF]; Endopeptidase La (EC 3.4.21.53) [Homo sapiens LONP1, LONP2; Mus musculus Lonp1, Lonp2; Saccharomyces cerevisiae S288C PIM1; Escherichia coli K-12 lon; Arabidopsis thaliana LON1, LON3, LON4, LON2; Bacillus subtilis subsp. subtilis str. 168 lon1, lon2, prkA]
   note: natural substrates
   ids: KEGG R00086; MetaCyc 3.6.3.6-RXN,ATPASE-RXN,ATPSYN-RXN; SABIO-RK 75; BRENDA BR22769
Gene names in square brackets are Swiss-Prot proteins with that EC number.